MNXR202729: reaction in the MetaNetX namespace

Reaction: a 1-acyl-sn-glycero-3-phosphoethanolamine + a triacylglycerol = a 1,2-diacyl-sn-glycero-3-phosphoethanolamine + a 1,2-diacylglycerol
Not balanced or not checked.
Compounds:
- a 1-acyl-sn-glycero-3-phosphoethanolamine (MNXM1107784; chebi:64381), C6H13NO7P*, charge 0, SMILES [*]C(=O)OC[C@@H](O)COP(=O)([O-])OCC[NH3+]
- a triacylglycerol (MNXM732992; chebi:17855), C6H5O6*3, charge 0, SMILES [*]C(=O)OCC(COC([*])=O)OC([*])=O
- a 1,2-diacyl-sn-glycero-3-phosphoethanolamine (MNXM1108118; chebi:64612), C7H12NO8P*2, charge 0, SMILES [*]C(=O)OC[C@H](COP(=O)([O-])OCC[NH3+])OC([*])=O
- a 1,2-diacylglycerol (MNXM738568; chebi:49172), C5H6O5*2, charge 0, SMILES [*]C(=O)OCC(CO)OC([*])=O

The same reaction in each source database:
- Rhea 77747: a 1,2-diacylglycerol + a 1,2-diacyl-sn-glycero-3-phosphoethanolamine = a triacylglycerol + a 1-acyl-sn-glycero-3-phosphoethanolamine
